Organism: Homo sapiens
Source: TCDB, family

Members (4):
P2RX3, P2RX4, P2RX5, P2RX7

Category: ATP-gated P2X Receptor Cation Channel (P2X Receptor)